Pathway figure: Ingenuity pathway analysis reveals an up-regulation of the NOTCH pathway in LGR5 high SW480 spheres compared to LGR5 low SW480 adherent cells
Paper: Transcriptome profiling of LGR5 positive colorectal cancer cells. Daniela Hirsch, et al. Genom Data. 2014 Dec;2:212-215. PMC4535966, F2
Possible Homo sapiens genes, matched automatically to the figure's text: JAG2, NUMB, MAG, HES1

Caption: Ingenuity pathway analysis reveals an up-regulation of the NOTCH pathway in LGR5 high SW480 spheres compared to LGR5 low SW480 adherent cells. Red, genes up-regulated in LGR5 high spheres; green, genes down-regulated in LGR5 high spheres. The intensity of the color is correlated with fold change. All color labeled genes show a > threefold differential expression and pass a threshold of FDR < 0.05.
